Disease: Skraban-Deardorff syndrome
KEGG disease H02337
Category: Congenital malformation

Skraban-Deardorff syndrome is characterized by intellectual disability with seizures, abnormal gait, and distinctive facial features. It has been reported that WDR26 haploinsufficiency causes this disease.

Genes:
WDR26 (WD repeat domain 26)

Classification:
Human diseases in ICD-11 classification > 20 Developmental anomalies > LD90  Conditions with disorders of intellectual development as a relevant clinical feature

Cross-references:
ICD-11: LD90.Y
OMIM: 617616

References:
Skraban CM et al. WDR26 Haploinsufficiency Causes a Recognizable Syndrome of Intellectual Disability, Seizures, Abnormal Gait, and Distinctive Facial Features. Am J Hum Genet 101:139-148 (2017) doi:10.1016/j.ajhg.2017.06.002
